# INPP4A, inositol polyphosphate-4-phosphatase, type I, 107kDa (Homo sapiens)

Lipid-related gene in the LIPID MAPS Proteome Database (LMP005110). Gene ID 3631. UniProt Q96PE3.

Synonyms: INPP4; TVAS1
Alternate names: type I inositol 3,4-bisphosphate 4-phosphatase; type I inositol-3,4-bisphosphate 4-phosphatase; inositol polyphosphate-4-phosphatase, type I, 107kD
Map Location: 2q11.2
EC Number: 3.1.3.66
Summary: This gene encodes an Mg++ independent enzyme that hydrolyzes the 4-position phosphate from the inositol ring of phosphatidylinositol 3,4-bisphosphate, inositol 1,3,4-trisphosphate, and inositol 3,4-bisphosphate. Multiple transcript variants encoding distinct isoforms have been described. [provided by RefSeq, Aug 2008]
Catalytic Activity: 1-phosphatidyl-myo-inositol 3,4-bisphosphate + H(2)O = 1-phosphatidyl-1D-myo-inositol 3-phosphate + phosphate.
Function: Catalyzes the hydrolysis of the 4-position phosphate of phosphatidylinositol 3,4-bisphosphate, inositol 1,3,4- trisphosphate and inositol 3,4-bisphosphate.
Pathway: Signal transduction; phosphatidylinositol signaling pathway.
Similarity: Belongs to the inositol 3,4-bisphosphate 4-phosphatase family.
Similarity: Contains 1 C2 domain.
Tissue Specificity: Isoform 1 is expressed in the platelets, MEG- 01 megakaryocytes and Jurkat T-cells. Isoform 2 is expressed in the brain.
Reactome pathways: Synthesis of IP2, IP, and Ins in the cytosol; Synthesis of PIPs at the early endosome membrane; Synthesis of PIPs at the plasma membrane
GO function: phosphatidylinositol-3,4-bisphosphate 4-phosphatase activity (IEA); phosphatidylinositol-4,5-bisphosphate 4-phosphatase activity (IEA)
GO process: inositol phosphate metabolic process (TAS); phosphatidylinositol biosynthetic process (TAS); phospholipid metabolic process (TAS); signal transduction (TAS); small molecule metabolic process (TAS)
GO component: cytosol (TAS)
Domains: C2 domain